MNXR171521: reaction in the MetaNetX namespace

Reaction: pseudouridine(35) in tRNA(Tyr) = uridine(35) in tRNA(Tyr)
Not balanced or not checked.
Compounds:
- pseudouridine(35) in tRNA(Tyr) (MNXM1091124; rheaG:15607)
- uridine(35) in tRNA(Tyr) (MNXM1091125; rheaG:15608)

The same reaction in each source database:
- Rhea 60556: uridine(35) in tRNA(Tyr) = pseudouridine(35) in tRNA(Tyr)
